One subsystem of Ankrah2021 - Genome scale metabolic model of Drosophila gut microbe Lactobacillus plantarum (BioModels MODEL2002040006), a genome-scale metabolic model of Lactiplantibacillus plantarum: 8 reactions and 15 genes.

reaction | equation | compartment | EC | gene rule | PMID
Sorbitol-6-phosphate dehydrogenase | Nicotinamide adenine dinucleotide + D-Sorbitol 6-phosphate <-> D-Fructose 6-phosphate + H+ + Nicotinamide adenine dinucleotide - reduced | cytoplasm | 1.1.1.140 | LpDm1_2973 or LpDm1_1809 or LpDm1_2625 | -
Mannitol-1-phosphate 5-dehydrogenase | D-Mannitol 1-phosphate + Nicotinamide adenine dinucleotide <-> D-Fructose 6-phosphate + H+ + Nicotinamide adenine dinucleotide - reduced | cytoplasm | 1.1.1.17 | LpDm1_2207 | -
Xylose isomerase | D-Glucose <-> D-Fructose | cytoplasm | 5.3.1.5 | LpDm1_2338 or LpDm1_1038 | -
Hexokinase (D-fructose:ATP) | ATP + D-Fructose -> ADP + D-Fructose 6-phosphate + H+ | cytoplasm | 2.7.1.4 | LpDm1_2455 or LpDm1_2954 or LpDm1_2251 | -
F1PK | ATP + D-Fructose 1-phosphate -> ADP + D-Fructose 1,6-bisphosphate + H+ | cytoplasm | 2.7.1.56 | LpDm1_0365 | -
L-rhamnose isomerase | L-Rhamnose <-> L-Rhamnulose | cytoplasm | 5.3.1.14 | LpDm1_0966 | -
Rhamnulokinase | ATP + L-Rhamnulose -> ADP + H+ + L-Rhamnulose 1-phosphate | cytoplasm | 2.7.1.5 | LpDm1_0964 | -
Rhamnulose-1-phosphate aldolase | L-Rhamnulose 1-phosphate <-> Dihydroxyacetone phosphate + L-Lactaldehyde | cytoplasm | 4.1.2.19 | LpDm1_0967 or LpDm1_0994 or LpDm1_0666 | -

Genes: LpDm1_2973, LpDm1_1809, LpDm1_2625, LpDm1_2455, LpDm1_2954, LpDm1_2251, LpDm1_2338, LpDm1_1038, LpDm1_0365, LpDm1_2207, LpDm1_0966, LpDm1_0964, LpDm1_0967, LpDm1_0994, LpDm1_0666

Subsystem: Fructose and mannose metabolism